SXM1 (SGD:S000002803)
Organism: Saccharomyces cerevisiae S288C
Type: Gene Ontology causal activity model

Annotated activities:
- SXM1 acts in mRNA export from nucleus [PMID 9238021]
- SXM1 acts in protein import into nucleus (input LHP1) [PMID 9412461]
- SXM1 has nuclear import signal receptor activity [PMID 9412461]
- SXM1 has nuclear import signal receptor activity; input NSP1 [PMID 9412461]
Other statements:
- SXM1 (located in cytoplasm) [PMID 9238021]
- SXM1 (located in nucleus) [PMID 9238021]